# CYSLTR2
Organism: Homo sapiens
Protein name: Cysteinyl leukotriene receptor 2

Ligands in cell-cell communication lists:
1. Leukotriene C4: listed by MEBOCOST, MetaLinksDB; metabolite receptor; metabolite activation; metabolite binding; score 989
2. Leukotriene E4: listed by MEBOCOST, MetaLinksDB; metabolite receptor; metabolite activation; metabolite binding; score 988
3. AGT (Angiotensinogen): listed by NicheNet v1; predicted
4. ALOX5 (Polyunsaturated fatty acid 5-lipoxygenase): listed by Pavlicev 2017
5. ALOX5AP (Arachidonate 5-lipoxygenase-activating protein): listed by Pavlicev 2017
6. AVP (Vasopressin-neurophysin 2-copeptin): listed by NicheNet v1; predicted
7. CCK (Cholecystokinin): listed by NicheNet v1; predicted
8. DPEP1 (Dipeptidase 1): listed by OmniPath ligrecextra; PMID 33753496
9. DPEP2 (Dipeptidase 2): listed by OmniPath ligrecextra; PMID 33753496
10. DPEP3 (Dipeptidase 3): listed by OmniPath ligrecextra; PMID 33753496
11. EDN1 (Endothelin-1): listed by NicheNet v1; predicted
12. EDN2 (Endothelin-2): listed by NicheNet v1; predicted
13. EDN3 (Endothelin-3): listed by NicheNet v1; predicted
14. F2 (Prothrombin): listed by NicheNet v1; predicted
15. GAST (Gastrin): listed by NicheNet v1; predicted
16. GCG (Pro-glucagon): listed by NicheNet v1; predicted
17. GGT1 (Glutathione hydrolase 1 proenzyme): listed by OmniPath ligrecextra
18. GGT1+GGT5: listed by OmniPath ligrecextra; PMID 33753496
19. GHRL (Appetite-regulating hormone): listed by NicheNet v1; predicted
20. GNRH1 (Progonadoliberin-1): listed by NicheNet v1; predicted
21. GRP (Gastrin-releasing peptide): listed by NicheNet v1; predicted
22. HCRT (Hypocretin neuropeptide precursor): listed by NicheNet v1; predicted
23. LTC4 (made or released through ALOX5AP+ALOX5+LTC4S): listed by CellChatDB v2; CysLTs signalling; non-protein signaling; PMID 33753496
24. LTC4 (made or released through LTC4S): listed by CellPhoneDB v5; Signaling by Lipoxin/Leukotriene; ligand-receptor
25. LTC4S (Leukotriene C4 synthase): listed by OmniPath ligrecextra
26. LTD4 (made or released through GGT1): listed by CellPhoneDB v5; Signaling by Lipoxin/Leukotriene; ligand-receptor
27. LTD4 (made or released through GGT1+GGT5): listed by CellChatDB v2; CysLTs signalling; non-protein signaling; PMID 33753496
28. LTE4 (made or released through DPEP1): listed by CellChatDB v2; CysLTs signalling; non-protein signaling; PMID 33753496
29. LTE4 (made or released through DPEP2): listed by CellChatDB v2; CysLTs signalling; non-protein signaling; PMID 33753496
30. LTE4 (made or released through DPEP3): listed by CellChatDB v2; CysLTs signalling; non-protein signaling; PMID 33753496
31. Leukotriene A4: listed by MetaLinksDB; metabolite binding; score 916
32. Leukotriene D4: listed by MEBOCOST; metabolite receptor
33. LeukotrieneC4 (made or released through ALOX5AP+ALOX5+LTC4S): listed by CellPhoneDB v5; Signaling by Lipoxin/Leukotriene; ligand-receptor
34. LeukotrieneD4 (made or released through GGT1+GGT5): listed by CellPhoneDB v5; Signaling by Lipoxin/Leukotriene; ligand-receptor
35. LeukotrieneE4 (made or released through DPEP1): listed by CellPhoneDB v5; Signaling by Lipoxin/Leukotriene; ligand-receptor
36. LeukotrieneE4 (made or released through DPEP2): listed by CellPhoneDB v5; Signaling by Lipoxin/Leukotriene; ligand-receptor
37. LeukotrieneE4 (made or released through DPEP3): listed by CellPhoneDB v5; Signaling by Lipoxin/Leukotriene; ligand-receptor
38. NMB (Neuromedin-B): listed by NicheNet v1; predicted
39. NPFF (Pro-FMRFamide-related neuropeptide FF): listed by NicheNet v1; predicted
40. NTS (Neurotensin/neuromedin N): listed by NicheNet v1; predicted
41. OXT (Oxytocin-neurophysin 1 proprotein): listed by NicheNet v1; predicted
42. PMCH (Pro-MCH): listed by NicheNet v1; predicted
43. PROK1 (Prokineticin-1): listed by NicheNet v1; predicted
44. QRFP (Orexigenic neuropeptide QRFP): listed by NicheNet v1; predicted
45. SAA1 (Serum amyloid A-1 protein): listed by NicheNet v1; predicted
46. TRH (Pro-thyrotropin-releasing hormone): listed by NicheNet v1; predicted
47. UTS2 (Urotensin-2): listed by NicheNet v1; predicted
48. UTS2B (Urotensin-2B): listed by NicheNet v1; predicted
49. XCL1 (Lymphotactin): listed by NicheNet v1; predicted
50. XCL2 (Cytokine SCM-1 beta): listed by NicheNet v1; predicted